MNXR205146: reaction in the MetaNetX namespace

Reaction: Triacylglycerol-Ld-Pool (MNXM1563845) [side 1] = Triacylglycerol-Ld-Pool (MNXM1563845) [side 2]
Mass and charge balanced. Transport between compartments.

The same reaction in each source database:
- VMH HMR_0664: Triacylglycerol-Ld-Pool [cytosol] => Triacylglycerol-Ld-Pool [endoplasmic reticulum]
- VMH HMR_5248: Triacylglycerol-Ld-Pool [lysosome] => Triacylglycerol-Ld-Pool [endoplasmic reticulum]
